Organism: Homo sapiens
Source: DisGeNet, disease

Members (5):
1. CPS1, CYP2D6, GCG, OXT, TSHB

Category: Comatose